Caption: Schematic overview of the central metabolism of the Polar Fox Lagoon Bathyarchaeota. Peptide fermentation was the most complete route for generating reduction equivalents in all MAGs, whereas only partial plant polymer degradation pathways were detected. Potential for acetogenesis was encoded in a minority of MAGs and methanogenesis appeared to be completely absent due to the lack of the methyl-CoM reductase complex. AOR: aldehyde:ferredoxin oxidoreductase; POR: pyruvate:ferredoxin oxidoreductase; VOR: 2-oxoacid:ferredoxin oxidoreductase; WLP: Wood-Ljungdahl Pathway; TCA: tricarboxylic acid cycle; ACD: acetyl-CoA synthase
Paper: The Polar Fox Lagoon in Siberia harbours a community of Bathyarchaeota possessing the potential for peptide fermentation and acetogenesis. Tom Berben, et al. Antonie Van Leeuwenhoek. 2022;115(10):1229-1244. PMC9534799, F1
Pathway figure: Polar Fox Lagoon in Siberia harbours a community of Bathyarchaeota possessing the potential for peptide fermentation and acetogenesis
